MetaCyc pathway: chorismate biosynthesis from 3-dehydroquinate

10 reactions in ModelSEED biochemistry, ordered through shared intermediates.

1. rxn02213 | 3-Dehydroquinate hydro-lyase | 5-Dehydroquinate <=> H2O + 3-Dehydroshikimate | EC 4.2.1.10; dG'0 -1.3 +/- 0.5 kcal/mol (openTECR)
2. rxn01740 | Shikimate:NADP+ 3-oxidoreductase | NADP + Shikimate <=> NADPH + H+ + 3-Dehydroshikimate | EC 1.1.1.25, 1.1.1.282; dG'0 1.4 +/- 0.5 kcal/mol (openTECR)
3. rxn04662 | shikimate:NAD+ 3-oxidoreductase | NAD + Shikimate <=> NADH + H+ + 3-Dehydroshikimate | EC 1.1.1.-, 1.1.1.282; dG'0 3.6 +/- 0.4 kcal/mol (eQuilibrator)
4. rxn41056 | unnamed reaction | NADPH + H+ => NADP + Shikimate | EC 1.1.1.25
5. rxn01739 | ATP:shikimate 3-phosphotransferase | ATP + Shikimate <=> ADP + H+ + 3-phosphoshikimate | EC 2.7.1.71; dG'0 -7.7 +/- 0.7 kcal/mol (eQuilibrator)
6. rxn02476 | Phosphoenolpyruvate:3-phosphoshikimate 5-O-(1-carboxyvinyl)-transferase | Phosphoenolpyruvate + 3-phosphoshikimate <=> Phosphate + 5-O--1-Carboxyvinyl-3-phosphoshikimate | EC 2.5.1.19; dG'0 -3.2 +/- 0.6 kcal/mol (eQuilibrator)
7. rxn01255 | 5-O-(1-Carboxyvinyl)-3-phosphoshikimate phosphate-lyase (chorismate-forming) | 5-O--1-Carboxyvinyl-3-phosphoshikimate => Phosphate + Chorismate | EC 4.2.3.5
8. rxn44480 | unnamed reaction | Phosphate => Phosphoenolpyruvate + 3-phosphoshikimate | EC 2.5.1.19
9. rxn24538 | YdiB | Shikimate + NAD-P-OR-NOP <=> H+ + 3-Dehydroshikimate + NADH-P-OR-NOP | EC 1.1.1.282
10. rxn44286 | unnamed reaction | Shikimate + NAD-P-OR-NOP <=> H+ + NADH-P-OR-NOP | EC 1.1.1.282

Classes: L-phenylalanine Biosynthesis; Chorismate Biosynthesis; L-tryptophan Biosynthesis; L-tyrosine Biosynthesis; Aromatic Compound Biosynthesis; Proteinogenic Amino Acid Biosynthesis; Amino Acid Biosynthesis

Contained in: chorismate biosynthesis I; superpathway of L-phenylalanine biosynthesis; superpathway of L-tyrosine biosynthesis; chorismate biosynthesis II (archaea); superpathway of L-tryptophan biosynthesis; superpathway of aromatic amino acid biosynthesis; superpathway of chorismate metabolism